A biochemical reaction

## Equation
(3R)-3-Hydroxydodecanoyl-[acyl-carrier protein] <=> trans-Dodec-2-enoyl-[acp] + H2O

## Compounds
  H2O (C00001, H2O)
  (3R)-3-Hydroxydodecanoyl-[acyl-carrier protein] (C05757, C12H23O2SR)
  trans-Dodec-2-enoyl-[acp] (C05758, C12H21OSR)

## Substrate-product pairs
  (3R)-3-Hydroxydodecanoyl-[acyl-carrier protein] / trans-Dodec-2-enoyl-[acp] (RC01095)

## Pathways
  Fatty acid biosynthesis (map00061)
  Metabolic pathways (map01100)
  Fatty acid metabolism (map01212)

## Modules
  Fatty acid biosynthesis, elongation (M00083)

This reaction is (3R)-3-hydroxydodecanoyl-[acyl-carrier-protein] hydro-lyase.
KEGG reaction R04965

## Enzymes
  fatty-acid synthase system (EC 2.3.1.85)
  fatty-acyl-CoA synthase system (EC 2.3.1.86)
  3-hydroxyacyl-[acyl-carrier-protein] dehydratase (EC 4.2.1.59)
  (EC 2.3.1.-)
  (EC 4.2.1.-)

## Orthologs
  fatty acid synthase, animal type (FASN, K00665): human FASN
  fatty acid synthase subunit beta, fungi type (FAS1, K00668): budding yeast FAS1
  3-hydroxyacyl-[acyl-carrier protein] dehydratase / trans-2-decenoyl-[acyl-carrier protein] isomerase (fabA, K01716): E. coli fabA
  3-hydroxyacyl-[acyl-carrier-protein] dehydratase (fabZ, K02372): Arabidopsis AT2G22230, AT5G10160; E. coli fabZ
  fatty acid synthase, bacteria type (fas, K11533)
  UDP-3-O-[3-hydroxymyristoyl] N-acetylglucosamine deacetylase / 3-hydroxyacyl-[acyl-carrier-protein] dehydratase (lpxC-fabZ, K16363)
  3-hydroxyacyl-thioester dehydratase, animal type (HTD2, K22540): human HTD2
  3-hydroxyacyl-thioester dehydratase, fungi type (HTD2, K22541): budding yeast HTD2

## Cross-references
  RHEA: 41879

## References
  Kastaniotis AJ et al. Mitochondrial fatty acid synthesis, fatty acids and mitochondrial physiology. Biochim Biophys Acta Mol Cell Biol Lipids 1862:39-48 (2017) PMID:27553474
